One subsystem of OptFlux repository model iLC915, a genome-scale metabolic model of Komagataella phaffii GS115: 32 reactions and 19 genes.

- 2 trans,trans-Farnesyl diphosphate_C15H28O7P2 -> Diphosphate_P2H4O7 + Presqualene diphosphate_C30H52O7P2 in the cytoplasm. Farnesyl-diphosphate:farnesyl-diphosphate farnesyltransferase, encoded by PAS_chr3_0317.
- NADPH_C21H30N7O17P3 + Presqualene diphosphate_C30H52O7P2 + H+_H -> Diphosphate_P2H4O7 + Squalene_C30H50 + NADP+_C21H29N7O17P3 in the cytoplasm. Presqualene diphosphate:farnesyl-diphosphate farnesyltransferase, encoded by PAS_chr3_0317.
- 5,7,24(28)-Ergostatrienol_C28H44O + NADP+_C21H29N7O17P3 -> Ergosta-5,7,22,24(28)-tetraen-3beta-ol_C28H42O + NADPH_C21H30N7O17P3 + H+_H in the cytoplasm. ERG5, encoded by PAS_chr3_0507.
- Ergosta-5,7,22,24(28)-tetraen-3beta-ol_C28H42O + NADPH_C21H30N7O17P3 + H+_H -> Ergosterol_C28H44O + NADP+_C21H29N7O17P3 in the cytoplasm. ERG4, encoded by PAS_chr4_0063 or PAS_chr4_0737.
- Ergosterol_C28H44O + 0.3415 (9Z)-Octadecenoyl-CoA_C39H68N7O17P3S + 0.293 (9Z,12Z)-Octadecadienoyl-CoA_C39H66N7O17P3S + 0.0305 Stearoyl-CoA_C39H70N7O17P3S + 0.1265 (9Z,12Z,15Z)-Octadecatrienoyl-CoA_C39H64N7O17P3S + 0.167 Palmitoyl-CoA_C37H66N7O17P3S -> Ergosterol ester + CoA_C21H36N7O16P3S in the cytoplasm. Acyl-CoA:cholesterol O-acyltransferase, encoded by PAS_chr3_0467.
- Ergosterol ester + H2O_H2O -> 0.3415 (9Z)-Octadecenoic acid_C18H34O2 + 1,2-Diacyl-sn-glycerol_C5H6O5R2 + 0.293 (9Z,12Z)-Octadecadienoic acid_C18H32O2 + 0.0305 Octadecanoic acid_C18H36O2 + 0.1265 (9Z,12Z,15Z)-Octadecatrienoic acid_C18H30O2 + 0.167 Hexadecanoic acid_C16H32O2 in the cytoplasm. Steryl ester hydrolase, encoded by PAS_chr2-1_0409.
- Acyl-CoA_C22H35N7O17P3SR + Cholesterol_C27H46O <-> Cholesterol ester_C28H45O2R + CoA_C21H36N7O16P3S in the cytoplasm. Acyl-CoA:cholesterol O-acyltransferase, encoded by PAS_chr3_0467.
- Zymosterol_C27H44O + NADPH_C21H30N7O17P3 + H+_H <-> NADP+_C21H29N7O17P3 + 5alpha-Cholest-8-en-3beta-ol_C27H46O in the cytoplasm. delta24-sterol reductase, no gene assigned.
- 5alpha-Cholest-8-en-3beta-ol_C27H46O -> 5alpha-Cholest-7-en-3beta-ol_C27H46O in the cytoplasm. 5alpha-Cholest-7-en-3beta-ol delta7-delta8-isomerase, no gene assigned.
- NADH_C21H29N7O14P2 + Oxygen_O2 + H+_H + 5alpha-Cholest-7-en-3beta-ol_C27H46O -> NAD+_C21H28N7O14P2 + 2 H2O_H2O + Cholesta-5,7-dien-3beta-ol_C27H44O in the cytoplasm. 5alpha-cholest-7-en-3beta-ol, NADH:oxygen 5-oxidoreductase, encoded by PAS_chr3_0507 or PAS_chr1-4_0367.
- NADH_C21H29N7O14P2 + Cholesta-5,7-dien-3beta-ol_C27H44O + H+_H -> NAD+_C21H28N7O14P2 + Cholesterol_C27H46O in the cytoplasm. Cholesterol:NAD+ delta7-oxidoreductase, no gene assigned.
- Zymosterol ester + H2O_H2O -> 0.3415 (9Z)-Octadecenoic acid_C18H34O2 + 1,2-Diacyl-sn-glycerol_C5H6O5R2 + 0.293 (9Z,12Z)-Octadecadienoic acid_C18H32O2 + 0.0305 Octadecanoic acid_C18H36O2 + 0.1265 (9Z,12Z,15Z)-Octadecatrienoic acid_C18H30O2 + 0.167 Hexadecanoic acid_C16H32O2 in the cytoplasm. Steryl ester hydrolase, encoded by PAS_chr2-1_0409.
- H2O_H2O + Lanosterol ester -> 0.3415 (9Z)-Octadecenoic acid_C18H34O2 + 1,2-Diacyl-sn-glycerol_C5H6O5R2 + 0.293 (9Z,12Z)-Octadecadienoic acid_C18H32O2 + 0.0305 Octadecanoic acid_C18H36O2 + 0.1265 (9Z,12Z,15Z)-Octadecatrienoic acid_C18H30O2 + 0.167 Hexadecanoic acid_C16H32O2 in the cytoplasm. Steryl ester hydrolase, encoded by PAS_chr2-1_0409.
- H2O_H2O + Episterol ester -> 0.3415 (9Z)-Octadecenoic acid_C18H34O2 + 1,2-Diacyl-sn-glycerol_C5H6O5R2 + 0.293 (9Z,12Z)-Octadecadienoic acid_C18H32O2 + 0.0305 Octadecanoic acid_C18H36O2 + 0.1265 (9Z,12Z,15Z)-Octadecatrienoic acid_C18H30O2 + 0.167 Hexadecanoic acid_C16H32O2 in the cytoplasm. Steryl ester hydrolase, encoded by PAS_chr2-1_0409.
- H2O_H2O + Fecosterol ester -> 0.3415 (9Z)-Octadecenoic acid_C18H34O2 + 1,2-Diacyl-sn-glycerol_C5H6O5R2 + 0.293 (9Z,12Z)-Octadecadienoic acid_C18H32O2 + 0.0305 Octadecanoic acid_C18H36O2 + 0.1265 (9Z,12Z,15Z)-Octadecatrienoic acid_C18H30O2 + 0.167 Hexadecanoic acid_C16H32O2 in the cytoplasm. Steryl ester hydrolase, encoded by PAS_chr2-1_0409.
- NADPH_C21H30N7O17P3 + H+_H + 5alpha-Cholest-7-en-3beta-ol_C27H46O <-> 24,25-Dihydrolanosterol_C30H52O + NADP+_C21H29N7O17P3 in the cytoplasm. lanosterol delta24-reductase, no gene assigned.
- NADP+_C21H29N7O17P3 + 4alpha-Methylzymosterol-4-carboxylate_C29H46O3 -> CO2_CO2 + NADPH_C21H30N7O17P3 + H+_H + 3-Keto-4-methylzymosterol_C28H44O in the cytoplasm. sterol-4alpha-carboxylate 3-dehydrogenase (decarboxylating), encoded by PAS_chr1-4_0604.
- NADPH_C21H30N7O17P3 + H+_H + 3-Keto-4-methylzymosterol_C28H44O -> 4alpha-Methylzymosterol_C28H46O + NADP+_C21H29N7O17P3 in the cytoplasm. 4alpha-methylzymosterol:NADP+ 3-oxidoreductase, encoded by PAS_chr2-1_0628.
- 4alpha-Methylzymosterol_C28H46O <-> Zymosterol_C27H44O in the cytoplasm. Isomerases, no gene assigned.
- Zymosterol_C27H44O -> 5alpha-Cholesta-7,24-dien-3beta-ol_C27H44O in the cytoplasm. delta8,24-Cholestadien-3beta-ol delta7-delta8-isomerase, no gene assigned.
- 0.3415 (9Z)-Octadecenoyl-CoA_C39H68N7O17P3S + 0.293 (9Z,12Z)-Octadecadienoyl-CoA_C39H66N7O17P3S + Zymosterol_C27H44O + 0.0305 Stearoyl-CoA_C39H70N7O17P3S + 0.1265 (9Z,12Z,15Z)-Octadecatrienoyl-CoA_C39H64N7O17P3S + 0.167 Palmitoyl-CoA_C37H66N7O17P3S -> Zymosterol ester + CoA_C21H36N7O16P3S in the cytoplasm. Acyl-CoA:cholesterol O-acyltransferase, encoded by PAS_chr3_0467.
- S-Adenosyl-L-methionine_C15H22N6O5S + Zymosterol_C27H44O -> S-Adenosyl-L-homocysteine_C14H20N6O5S + Fecosterol_C28H46O in the cytoplasm. S-Adenosyl-L-methionine:zymosterol C-methyltransferase, encoded by PAS_chr3_0371.
- 0.3415 (9Z)-Octadecenoyl-CoA_C39H68N7O17P3S + 0.293 (9Z,12Z)-Octadecadienoyl-CoA_C39H66N7O17P3S + Fecosterol_C28H46O + 0.0305 Stearoyl-CoA_C39H70N7O17P3S + 0.1265 (9Z,12Z,15Z)-Octadecatrienoyl-CoA_C39H64N7O17P3S + 0.167 Palmitoyl-CoA_C37H66N7O17P3S -> CoA_C21H36N7O16P3S + Fecosterol ester in the cytoplasm. Acyl-CoA:cholesterol O-acyltransferase, encoded by PAS_chr3_0467.
- Fecosterol_C28H46O -> Episterol_C28H46O in the cytoplasm. Isomerases, encoded by PAS_chr4_0198.
- Episterol_C28H46O + 0.3415 (9Z)-Octadecenoyl-CoA_C39H68N7O17P3S + 0.293 (9Z,12Z)-Octadecadienoyl-CoA_C39H66N7O17P3S + 0.0305 Stearoyl-CoA_C39H70N7O17P3S + 0.1265 (9Z,12Z,15Z)-Octadecatrienoyl-CoA_C39H64N7O17P3S + 0.167 Palmitoyl-CoA_C37H66N7O17P3S -> Episterol ester + CoA_C21H36N7O16P3S in the cytoplasm. Acyl-CoA:cholesterol O-acyltransferase, encoded by PAS_chr3_0467.
- Episterol_C28H46O + NADP+_C21H29N7O17P3 -> 5,7,24(28)-Ergostatrienol_C28H44O + NADPH_C21H30N7O17P3 + H+_H in the cytoplasm. ERG3, encoded by PAS_chr1-4_0367.
- 3 Oxygen_O2 + 3 NADPH_C21H30N7O17P3 + Lanosterol_C30H50O + 3 H+_H -> Formate_CH2O2 + 4 H2O_H2O + 4,4-Dimethyl-5alpha-cholesta-8,14,24-trien-3beta-ol_C29H46O + 3 NADP+_C21H29N7O17P3 in the cytoplasm. Lanosterol,NADPH:oxygen oxidoreductase (14-methyl cleaving), encoded by (PAS_chr3_0957 or PAS_chr1-3_0212) or PAS_chr4_0806.
- 4,4-Dimethyl-5alpha-cholesta-8,14,24-trien-3beta-ol_C29H46O + NADPH_C21H30N7O17P3 + H+_H -> 14-Demethyllanosterol_C29H48O + NADP+_C21H29N7O17P3 in the cytoplasm. 4,4-dimethyl-5a-cholesta-8,24-dien-3b-ol:NADP+ D14-oxidoreductase, encoded by PAS_chr1-1_0411 or PAS_chr4_0063.
- 3 Oxygen_O2 + 14-Demethyllanosterol_C29H48O + 3 NADPH_C21H30N7O17P3 + 3 H+_H -> 4 H2O_H2O + 3 NADP+_C21H29N7O17P3 + 4alpha-Methylzymosterol-4-carboxylate_C29H46O3 in the cytoplasm. methylsterol monooxygenase, encoded by PAS_chr3_0053.
- Oxygen_O2 + Squalene_C30H50 + NADPH_C21H30N7O17P3 + H+_H -> H2O_H2O + NADP+_C21H29N7O17P3 + (S)-2,3-Epoxysqualene_C30H50O in the cytoplasm. Squalene,hydrogen-donor:oxygen oxidoreductase (2,3-epoxidizing), encoded by PAS_chr3_0124 or PAS_chr4_0953.
- (S)-2,3-Epoxysqualene_C30H50O -> Lanosterol_C30H50O in the cytoplasm. (S)-2,3-Epoxysqualene mutase (cyclizing, lanosterol-forming), encoded by PAS_chr2-1_0391.
- 0.3415 (9Z)-Octadecenoyl-CoA_C39H68N7O17P3S + 0.293 (9Z,12Z)-Octadecadienoyl-CoA_C39H66N7O17P3S + 0.0305 Stearoyl-CoA_C39H70N7O17P3S + 0.1265 (9Z,12Z,15Z)-Octadecatrienoyl-CoA_C39H64N7O17P3S + Lanosterol_C30H50O + 0.167 Palmitoyl-CoA_C37H66N7O17P3S -> CoA_C21H36N7O16P3S + Lanosterol ester in the cytoplasm. Acyl-CoA:cholesterol O-acyltransferase, encoded by PAS_chr3_0467.

Genes: PAS_chr2-1_0628, PAS_chr3_0957, PAS_chr1-3_0212, PAS_chr4_0806, PAS_chr3_0124, PAS_chr4_0953, PAS_chr3_0507, PAS_chr1-4_0367, PAS_chr3_0053, PAS_chr2-1_0391, PAS_chr3_0467, PAS_chr1-1_0411, PAS_chr4_0063, PAS_chr4_0737, PAS_chr1-4_0604, PAS_chr2-1_0409, PAS_chr4_0198, PAS_chr3_0371, PAS_chr3_0317

Subsystem: Steroid biosynthesis